POLG (Homo sapiens): relations recorded in Comparative Toxicogenomics Database
This database curates links between chemicals and genes. Its gene-to-gene pairs are inferred by rule, often only because both genes are linked to the same chemical, so the cited papers may not show a direct effect.

POLG has its state changed by AQP7 [PMID 11972053, 32406909]; AQP9 [PMID 11972053, 19341753, 32406909]; AS3MT [PMID 28537708, 32406909]; CTSL [PMID 23968587, 32406909]; CXCL8 [PMID 25435355, 28238931]; GSTO1 [PMID 16930657, 32406909]; HSPA1A [PMID 25435355, 31730894]; PNP [PMID 12928150, 19248796, 32406909]; SLCO1B1 [PMID 16479312, 32406909].
POLG is affected by 2,3,7,8-tetrachlorodibenzodioxine [PMID 14761676]; 3,3',5-triiodo-L-thyronine [PMID 14761676]; Arsenic [PMID 25304211]; Benzo[ghi]perylene [PMID 31518672]; acrolein [PMID 32699268]; acrylamide [PMID 32763439]; alpha-pinene [PMID 32699268]; amphotericin B [PMID 28534445]; arsenite(3-) [PMID 32406909]; atrazine [PMID 22378314]; benzo[a]pyrene [PMID 25435355, 27901495]; carbamazepine [PMID 24752500]; chloramphenicol [PMID 22712077]; diazinon [PMID 22964155]; diclofenac [PMID 24752500]; doxorubicin [PMID 29803840]; leflunomide [PMID 28988120, 29427785]; ozone [PMID 32699268, 35430440]; paracetamol [PMID 16751229, 22230336, 25704631, 29067470, 33387578]; sodium arsenite [PMID 12760830]; sunitinib [PMID 26385865, 31533062]; urethane [PMID 28818685]; volatile organic compound [PMID 32699268].
POLG is in a complex with G3BP1.